Menaquinone biosynthesis in Photobacterium profundum (strain SS9)

Class: Quinol/quinone metabolism

Member: 2-succinyl-5-enolpyruvyl-6-hydroxy-3-cyclohexene-1-carboxylate synthase, gene menD (PBPRA2624), UniProt Q6LNX3, EC 2.2.1.9
  isochorismate + 2-oxoglutarate + H(+) = 5-enolpyruvoyl-6-hydroxy-2-succinyl-cyclohex-3-ene-1-carboxylate + CO2 [RHEA:25593]
  Cofactors: Mg(2+), Mn(2+), thiamine diphosphate
  Function: Catalyzes the thiamine diphosphate-dependent decarboxylation of 2-oxoglutarate and the subsequent addition of the resulting succinic semialdehyde-thiamine pyrophosphate anion to isochorismate to yield 2-succinyl-5-enolpyruvyl-6-hydroxy-3-cyclohexene-1-carboxylate (SEPHCHC).
  Evidence for the pathway: by sequence model
